MNXR193074: reaction in the MetaNetX namespace

Reaction: CO2 (MNXM13) + 3-chloro-p-toluidine (MNXM36372) + dimethylamine (MNXM796) = H(+) (MNXM1) + chlorotoluron (MNXM46494) + H2O (WATER)
Mass and charge balanced.
Compounds:
- CO2 (MNXM13; chebi:16526), CO2, charge 0, SMILES O=C=O
- 3-chloro-p-toluidine (MNXM36372; chebi:37824), C7H8ClN, charge 0, SMILES CC1=CC=C(N)C=C1Cl
- dimethylamine (MNXM796; chebi:58040), C2H8N, charge 1, SMILES C[NH2+]C
- H(+) (MNXM1; mnx:PROTON), H, charge 1, SMILES [H+]
- chlorotoluron (MNXM46494; chebi:81981), C10H13ClN2O, charge 0, SMILES CC1=C(Cl)C=C(NC(=O)N(C)C)C=C1
- H2O (WATER; mnx:WATER), H2O, charge 0, SMILES [H]O[H]
EC numbers: 3.5.1.M21

The same reaction in each source database:
- MetaCyc RXN-21365: chlorotoluron + H2O + H+ => dimethylamine + CO2 + 3-chloro-4-methylaniline
